MNXR173503: D-glucose:ubiquinone oxidoreductase

Reaction: alpha-D-glucose + ubiquinone-2 = ubiquinol-2 + D-glucono-1,5-lactone
Mass and charge balanced.
Compounds:
- alpha-D-glucose (MNXM1105027; chebi:17925), C6H12O6, charge 0, SMILES OC[C@H]1O[C@H](O)[C@H](O)[C@@H](O)[C@@H]1O
- ubiquinone-2 (MNXM723089; chebi:46372), C19H26O4, charge 0, SMILES COC1=C(OC)C(=O)C(C/C=C(\C)CCC=C(C)C)=C(C)C1=O
- ubiquinol-2 (MNXM13204; chebi:167578), C19H28O4, charge 0, SMILES COC1=C(O)C(C)=C(C/C=C(\C)CCC=C(C)C)C(O)=C1OC
- D-glucono-1,5-lactone (MNXM1369177; chebi:16217), C6H10O6, charge 0, SMILES O=C1O[C@H](CO)[C@@H](O)[C@H](O)[C@H]1O
EC numbers: 1.1.5.2 (quinoprotein glucose dehydrogenase (PQQ, quinone))

The same reaction in each source database:
- ModelSEED rxn15633 (D-glucose:ubiquinone oxidoreductase; R06620): Q + alpha-D-Glucose = Gluconolactone + QH2
